Reaction: 2 Thyroglobulin 3,5-diiodotyrosine + H2O2 = Thyroglobulin dehydroalanine + Thyroglobulin L-thyroxine + 2 H2O
Mass and charge balanced.
Compounds:
- Thyroglobulin 3,5-diiodotyrosine (MNXM5952; chebi:80691), C10H8I2N2O3*2, charge 0, SMILES [*]NC(=O)[C@H](CC1=CC(I)=C(O)C(I)=C1)NC([*])=O
- H2O2 (MNXM732620; chebi:16240), H2O2, charge 0, SMILES [H]OO[H]
- Thyroglobulin dehydroalanine (MNXM727951; chebi:80694), C4H4N2O2*2, charge 0, SMILES [*]NC(=O)C(=C)NC([*])=O
- Thyroglobulin L-thyroxine (MNXM727954; chebi:80689), C16H10I4N2O4*2, charge 0, SMILES [*]NC(=O)[C@H](CC1=CC(I)=C(OC2=CC(I)=C(O)C(I)=C2)C(I)=C1)NC([*])=O
- H2O (WATER; mnx:WATER), H2O, charge 0, SMILES [H]O[H]

The same reaction in each source database:
- ModelSEED: H2O2 + 2 Thyroglobulin 3,5-diiodotyrosine = 2 H2O + Thyroglobulin L-thyroxine + Thyroglobulin aminoacrylate

Names: R08523; Iodide:hydrogen-peroxide oxidoreductase; iodide peroxidase
EC numbers: 1.11.1.8 (iodide peroxidase)
Source identifiers: ModelSEED rxn12166
MetaNetX MNXR136802
